Drug: Chlordantoin (USAN)
KEGG drug D03462
Also called: Clodantoin (INN)

Properties:
Formula: C11H17Cl3N2O2S
Exact mass: 346.0076
Mol weight: 347.69

Efficacy:
Antifungal

Classification:
Anatomical Therapeutic Chemical (ATC) classification > G GENITO URINARY SYSTEM AND SEX HORMONES > G01 GYNECOLOGICAL ANTIINFECTIVES AND ANTISEPTICS > G01A ANTIINFECTIVES AND ANTISEPTICS, EXCL. COMBINATIONS WITH CORTICOSTEROIDS > G01AX Other antiinfectives and antiseptics > G01AX01 Clodantoin

Comment:
ATC code: G01AX01

Cross-references:
CAS: 5588-20-5
PubChem: 17397601
LigandBox: D03462
NIKKAJI: J8.013F
